A compound

## Properties
* Formula: C7H13N3O2R2

## Reactions
* ATP + Biotin + this compound <=> AMP + Diphosphate + [Propionyl-CoA:carbon-dioxide ligase (ADP-forming)] (R04582, EC 6.3.4.10)

The compound described above: Apo-[propionyl-CoA:carbon-dioxide ligase (ADP-forming)]
KEGG compound C04763
Also called: Apo-[propionyl-CoA-carboxylase (ATP-hydrolysing)]

## Comment
* Generic compound in reaction hierarchy

## Cross-references
* PubChem: 7330
